Organism: Pseudomonas putida KT2440
Source: CollecTF

Repressed targets (3):
- PP_1022: site TTGTGGTTTTTACTA at NC_002947.3:1165532-1165546, Beta-gal reporter assay, DNAse footprinting, EMSA, Motif-discovery, PMID 19506074
- PP_1009: site TTGTTGGAATTACAA at NC_002947.3:1151074-1151088, Beta-gal reporter assay, DNAse footprinting, EMSA, Motif-discovery, PMID 19506074
- PP_1010: site TTGTTTAAATATACAA at NC_002947.3:1151136-1151151, Beta-gal reporter assay, DNAse footprinting, EMSA, Motif-discovery, PMID 19506074

Regulon: HexR regulon
Regulator gene: Q88P32
